Possible Homo sapiens genes, matched automatically to the figure's text: IRF3, IRF7, IRAK1, IRAK4, MYD88

Caption: Viruses can block Pellino1 activity through different mechanisms. MsEPV encodes a Pellino protein that binds to IRAK but fails to engage downstream signaling. This prevents the production of type I IFNs and inflammatory cytokines. JEV enhances expression of the host miR-155, which in turn suppresses expression of Pellino1 and inflammatory genes. Black X indicates that the Pellino1 protein is not synthesized. Red X indicates that the pathway cannot take place.
Paper: Pellino Proteins in Viral Immunity and Pathogenesis. Liselotte E. Jensen. Viruses. 2023 Jul;15(7):1422. PMC10383966, F4
Pathway figure: Pellino Proteins in Viral Immunity and Pathogenesis
